MNXR197492: reaction in the MetaNetX namespace

Reaction: preDMB A = desmethylbassianin
Not balanced or not checked.
Compounds:
- preDMB A (MNXM1368245; seedM:cpd34607), C22H24NO4, charge -1, SMILES CCC(C)C=CC=CC=CC(=O)C1=C([O-])C(CC2=CC=C(O)C=C2)NC1=O
- desmethylbassianin (MNXM1368279; seedM:cpd34132), C22H22NO5, charge -1, SMILES CCC(C)C=CC=CC=CC(=O)C1=C(O)C(C2=CC=C(O)C=C2)=CN([O-])C1=O

The same reaction in each source database:
- ModelSEED rxn47808: preDMB A = desmethylbassianin
